Target: SELENON
Organism: Homo sapiens
Identifier: Q9NZV5
Protein name: Selenoprotein N

Regulation collected from pathway and interaction resources:
- hsa-miR-193;hsa-miR-193a targets the mRNA of SELENON [miRTarBase; PMID 27307030]
- Binding partners, no direction known: ABL1 [DOMINO, SPIKE; PMID 17474147]; FYN [DOMINO, SPIKE; PMID 17474147]; NCK1 [DOMINO, SPIKE; PMID 17474147]; SRC [DOMINO, SPIKE; PMID 17474147]

Intercellular roles and location: intracellular, transmembrane